Regulog: FlrR - Streptococcaceae
Species: Streptococcaceae
Database: RegPrecise 3
Biological process: Drug resistance
Regulator family: TetR
Regulator type: Transcription factor
Regulation mode: repressor
Genomes: Lactococcus lactis subsp. cremoris SK11 (1 genes); Lactococcus lactis subsp. lactis Il1403 (2 genes)
Most common sites: CGTTACACTTGAAACT, TGTTACACTTGAAACT, AGTTTCAAGTGTAACA

Regulated gene orthologs, most conserved first:
- flrR (Predicted drug resistance ranscriptional regulator, TetR family): 2 of 2 genomes (LACR_1608, L162229)
- flr (putative NADPH-dependent flavonoid reductase): 1 of 2 genomes (L161121)
